Bromphenol Blue
Homo sapiens, Comparative Toxicogenomics Database, MeSH D001978

Interactions in context:
- Bromphenol Blue inhibits the reaction [IYD protein results in increased metabolism of Monoiodotyrosine] (PMID 33352258)
